Organism: Homo sapiens
Assembly: Homodimer

Components:
1. CD8A (T-cell surface glycoprotein CD8 alpha chain, UniProt P01732), 2 copies

Disease: Susceptibility to respiratory infections associated with CD8alpha chain mutation [MONDO:0012161]: a rare primary immunodeficiency due to a defect in adaptive immunity characterized by the absence of CD8+ T cells with normal immunoglobulin and specific antibody titres in blood and susceptibility to recurrent respiratory bacterial and viral infections. Symptom severity range from fatal respiratory insufficiency to mild or asymptomatic phenotypes.
PDB structures: 1cd8
Evidence: physical interaction evidence used in manual assertion (ECO:0000353); wwpdb:2hp4
References: PMID 22081144, PMID 17243170

Complex: CD8alpha-alpha complex
Complex Portal accession: CPX-6743
Also called: CD8A homodimer; CD8aa complex; CD8alphaalpha complex

Integral membrane glycoprotein coreceptor complex that plays an essential role in the immune response and serves multiple functions in responses against both external and internal attacks. In T-cells, functions primarily as a T-cell receptor (TCR, CPX-6581, CPX-6482, CPX-6582, CPX-6603) coreceptor for the peptide-bound MHC (pMHC) class I complex. Interacts with the pMHC class I complex via its extracellular immunoglobulin domains, and potentially enhances TCR-pMHC binding of low-affinity TCRs. In turn, recruits the intracellular Src kinase LCK (P06239) to the vicinity of the TCR complex. LCK then initiates different intracellular signaling pathways by phosphorylating various substrates ultimately leading to lymphokine production, motility, adhesion and activation of cytotoxic T-lymphocytes (CTLs). This mechanism enables CTLs to recognize and eliminate infected cells and tumour cells. Additionally, plays a critical role in thymic selection of CD8+ T-cells. CD8aa complex is a weaker co-receptor than the related CD8ab (CPX-6741) complex. Both may occur on the same cells.

Gene Ontology: plasma membrane (GO:0005886); adaptive immune response (GO:0002250); T cell receptor signaling pathway (GO:0050852); activating MHC class I receptor activity (GO:0032397); receptor complex (GO:0043235); T cell activation (GO:0042110); coreceptor activity (GO:0015026); MHC class I protein complex binding (GO:0023024)